S-adenosylmethioninamine biosynthesis in Escherichia coli (strain K12)

Class: Amine and polyamine biosynthesis

Sub-pathway: S-adenosylmethioninamine from S-adenosyl-L-methionine
Step 1 of 1: S-adenosylmethionine decarboxylase proenzyme, gene speD (b0120), UniProt P0A7F6, EC 4.1.1.50
  S-adenosyl-L-methionine + H(+) = S-adenosyl 3-(methylsulfanyl)propylamine + CO2 [RHEA:15981] PMID:6749853
  Cofactors: pyruvate
  Regulation: Allosterically activated by metal cations, which are absolutely required for activity. The presumed physiological activator is Mg(2+), but can also be activated in vitro by other divalent cations such as Mn(2+), Fe(2+) and Ca(2+), by the monovalent cation Li(+), and by trivalent cations such as Eu(3+), Tb(3+) and Gd(3+). Competitively inhibited by methylglyoxal bis-guanylhydrazone. Also inhibited by Zn(2+), inhibition may be due to interaction with the active site cysteine. Inactivated by treatment with the imine reductant NaCNBH(3) only in the presence of substrate.
  Function: Catalyzes the decarboxylation of S-adenosylmethionine to S-adenosylmethioninamine (dcAdoMet), the propylamine donor required for the synthesis of the polyamines spermine and spermidine from the diamine putrescine.
